Chorismate biosynthesis in Afipia carboxidovorans (strain ATCC 49405 / DSM 1227 / KCTC 32145 / OM5) (Oligotropha carboxidovorans)

Class: Metabolic intermediate biosynthesis

Sub-pathway: chorismate from D-erythrose 4-phosphate and phosphoenolpyruvate
Step 3 of 7: 3-dehydroquinate dehydratase, gene aroQ (OCAR_5981), UniProt B6JHG1, EC 4.2.1.10
  3-dehydroquinate = 3-dehydroshikimate + H2O [RHEA:21096]
  Evidence for the pathway: by sequence model
Step 4 of 7: Shikimate dehydrogenase (NADP(+)), gene aroE (OCAR_7169), UniProt B6JIM2, EC 1.1.1.25
  shikimate + NADP(+) = 3-dehydroshikimate + NADPH + H(+) [RHEA:17737]
  Function: Involved in the biosynthesis of the chorismate, which leads to the biosynthesis of aromatic amino acids. Catalyzes the reversible NADPH linked reduction of 3-dehydroshikimate (DHSA) to yield shikimate (SA).
  Evidence for the pathway: by sequence model
Step 6 of 7: 3-phosphoshikimate 1-carboxyvinyltransferase, gene aroA (OCAR_4467), UniProt B6JCN2, EC 2.5.1.19
  3-phosphoshikimate + phosphoenolpyruvate => 5-O-(1-carboxyvinyl)-3-phosphoshikimate + phosphate [RHEA:21256]
  Location: Cytoplasm
  Evidence for the pathway: by sequence model
Step 7 of 7: Chorismate synthase, gene aroC (OCAR_6901), UniProt B6JFJ0, EC 4.2.3.5
  5-O-(1-carboxyvinyl)-3-phosphoshikimate = chorismate + phosphate [RHEA:21020]
  Cofactors: FMNH2
  Function: Catalyzes the anti-1,4-elimination of the C-3 phosphate and the C-6 proR hydrogen from 5-enolpyruvylshikimate-3-phosphate (EPSP) to yield chorismate, which is the branch point compound that serves as the starting substrate for the three terminal pathways of aromatic amino acid biosynthesis. This reaction introduces a second double bond into the aromatic ring system.
  Evidence for the pathway: by sequence model
